Pathway figure: Schematic diagrams of Computational Models
Paper: Analysis of Wnt signaling β-catenin spatial dynamics in HEK293T cells. Chin Wee Tan, et al. BMC Syst Biol. 2014;8:44-44. PMC4108056, Figure 6
Candidate Mus musculus genes, from OCR of the figure and alias matching: Ctnnb1, Apc, di, Fhe, Ie, te, ac

Caption: Schematic diagrams of Computational Models. (A) Model 1 is a Wnt signaling pathway whole cell model based on the full ODE reconstruction of the Lee et al. (2003) model with alternative binding partners not included and updates on binding affinities for mammalian cells. (B) Model 2 is a simple β-catenin compartment model with nuclear and non-nuclear compartments. Model 2 includes a binding partner for β-catenin and considers diffusion and/or active transport mechanisms. (C) Schematic of computational modelling stages/phases implemented in this study. Two stages were conducted, each having two phases with the experimental data used during optimization for each phase (1A, 1B, 2A and 2B). (Bottom inset) Phase A, steady state analysis where proteins were distributed among the complexes and Phase B, transient analysis due to specific perturbations.
